Causal activity model. Organism: Homo sapiens.

1. kinase activity, enabled by CDK1 [PMID 28575661]
   input: RECQL5 [PMID 28575661]
   directly positively regulates (+) step 2 (RECQL5 helicase activity) [PMID 28575661]

2. helicase activity, enabled by RECQL5 [PMID 18003859]
   ATP + water => ADP + phosphate [PMID 18003859]
   occurs in: replication fork [PMID 18003859]
   part of: mitotic DNA-templated DNA replication [PMID 28575661]
   directly negatively regulates (-) step 4 (RAD51 single-stranded DNA binding) [PMID 18003859]
   directly positively regulates (+) step 3 (MUS81 endonuclease activity) [PMID 28575661]

3. endonuclease activity, enabled by MUS81 [PMID 19595721]
   occurs in: replication fork [PMID 28575661]

4. single-stranded DNA binding, enabled by RAD51 [PMID  8929543]
   occurs in: presynaptic intermediate filament cytoskeleton [PMID 18003859]

Gene products: CDK1, MUS81, RAD51, RECQL5

Model: Activation of RECQL5 by CDK1 leading to mitotic DNA replication activation (Human)